2-deoxy-D-ribose 1-phosphate degradation in Bacillus cereus (strain ZK / E33L)

Class: Carbohydrate degradation

Sub-pathway: D-glyceraldehyde 3-phosphate and acetaldehyde from 2-deoxy-alpha-D-ribose 1-phosphate
Step 1 of 2: Phosphopentomutase, gene deoB (BCE33L3844), UniProt Q635J3, EC 5.4.2.7
  2-deoxy-alpha-D-ribose 1-phosphate = 2-deoxy-D-ribose 5-phosphate [RHEA:27658]
  alpha-D-ribose 1-phosphate = D-ribose 5-phosphate [RHEA:18793]
  Cofactors: Mn(2+)
  Location: Cytoplasm
  Function: Isomerase that catalyzes the conversion of deoxy-ribose 1-phosphate (dRib-1-P) and ribose 1-phosphate (Rib-1-P) to deoxy-ribose 5-phosphate (dRib-5-P) and ribose 5-phosphate (Rib-5-P), respectively.
  Evidence for the pathway: by sequence model
Step 2 of 2: Deoxyribose-phosphate aldolase, gene deoC (BCE33L1703), UniProt Q63CR9, EC 4.1.2.4
  2-deoxy-D-ribose 5-phosphate = D-glyceraldehyde 3-phosphate + acetaldehyde [RHEA:12821]
  Location: Cytoplasm
  Function: Catalyzes a reversible aldol reaction between acetaldehyde and D-glyceraldehyde 3-phosphate to generate 2-deoxy-D-ribose 5-phosphate.
  Evidence for the pathway: by sequence model
